L-valine biosynthesis in Clostridium acetobutylicum (strain ATCC 824 / DSM 792 / JCM 1419 / IAM 19013 / LMG 5710 / NBRC 13948 / NRRL B-527 / VKM B-1787 / 2291 / W)

Class: Amino-acid biosynthesis

Sub-pathway: L-valine from pyruvate
Step 2 of 4: Ketol-acid reductoisomerase (NADP(+)), gene ilvC (CA_C0091), UniProt Q97MV0, EC 1.1.1.86
  (2R)-2,3-dihydroxy-3-methylbutanoate + NADP(+) = (2S)-2-acetolactate + NADPH + H(+) [RHEA:22068]
  (2R,3R)-2,3-dihydroxy-3-methylpentanoate + NADP(+) = (S)-2-ethyl-2-hydroxy-3-oxobutanoate + NADPH + H(+) [RHEA:13493]
  Cofactors: Mg(2+)
  Function: Involved in the biosynthesis of branched-chain amino acids (BCAA). Catalyzes an alkyl-migration followed by a ketol-acid reduction of (S)-2-acetolactate (S2AL) to yield (R)-2,3-dihydroxy-isovalerate. In the isomerase reaction, S2AL is rearranged via a Mg-dependent methyl migration to produce 3-hydroxy-3-methyl-2-ketobutyrate (HMKB). In the reductase reaction, this 2-ketoacid undergoes a metal-dependent reduction by NADPH to yield (R)-2,3-dihydroxy-isovalerate.
  Evidence for the pathway: by sequence model
Step 3 of 4: Dihydroxy-acid dehydratase, gene ilvD (CA_C3170), UniProt Q97EE3, EC 4.2.1.9
  (2R)-2,3-dihydroxy-3-methylbutanoate => 3-methyl-2-oxobutanoate + H2O [RHEA:24809]
  (2R,3R)-2,3-dihydroxy-3-methylpentanoate => (S)-3-methyl-2-oxopentanoate + H2O [RHEA:27694]
  Cofactors: [2Fe-2S] cluster, Mg(2+)
  Function: Functions in the biosynthesis of branched-chain amino acids. Catalyzes the dehydration of (2R,3R)-2,3-dihydroxy-3-methylpentanoate (2,3-dihydroxy-3-methylvalerate) into 2-oxo-3-methylpentanoate (2-oxo-3-methylvalerate) and of (2R)-2,3-dihydroxy-3-methylbutanoate (2,3-dihydroxyisovalerate) into 2-oxo-3-methylbutanoate (2-oxoisovalerate), the penultimate precursor to L-isoleucine and L-valine, respectively.
  Evidence for the pathway: by sequence model
